Relations of Homo sapiens AARS2 in PhosphoSitePlus, through Pathway Commons

AARS2 has its phosphorylation controlled by CDK2 [PMID 18847512].